A KEGG ortholog group

[Reactions catalysed]
- dTDP-3-amino-3,6-dideoxy-alpha-D-galactopyranose + 2-Oxoglutarate <=> dTDP-3-dehydro-6-deoxy-alpha-D-galactopyranose + L-Glutamate (R09824)

[Pathways]
- Polyketide sugar unit biosynthesis (map00523)
- O-Antigen nucleotide sugar biosynthesis (map00541)
- Metabolic pathways (map01100)
- Biosynthesis of secondary metabolites (map01110)
- Biosynthesis of nucleotide sugars (map01250)

[Modules]
- dTDP-D-Fuc3NAc biosynthesis, Glc-1P => dTDP-D-Fuc3NAc (M01023)

[Functional classification]
- Enzymes > 2. Transferases > 2.6  Transferring nitrogenous groups > 2.6.1  Transaminases > 2.6.1.90  this ortholog

The ortholog described above: dTDP-3-amino-3,6-dideoxy-alpha-D-galactopyranose transaminase
KEGG ortholog K20680
Symbol: fdtB
EC: 2.6.1.90

[Cross-references]
- COG: COG0399

[References]
- Pfoestl A et al. Biosynthesis of dTDP-3-acetamido-3,6-dideoxy-alpha-D-galactose in Aneurinibacillus thermoaerophilus L420-91T. J Biol Chem 278:26410-7 (2003) doi:10.1074/jbc.M300858200
